Automatic matches of the figure's words to Homo sapiens gene names (unchecked): CLDN8, CLDN11, RAB31, THBS2, LOX, LOXL2, MDM2, CCDC81, VAPA, SORBS1, COL6A3, COL5A2, F11R, FBN1, COL6A2, AKT3, CDC42, CAV2, AKT2, BIRC2, COL2A1, CCND2, COL3A1, COL11A1, COL4A1, COL5A1, ADAM12, PTPRN2, COL4A4, COL5A3, COL4A2, PSD3, ATP1B1, PBX1, GATA3, SNTB2, IGF1, LAMC1, GSK3B, RGL1, PDGFB, ITGB1, TCF7L2, PIK3CG, MAPK10, PTEN, VEGFA, PDGFRA, ANK3, PIK3R1, UBE2H, RNF43

Caption: Network maps showing the miRNAs for which targets are over-represented in gene-sets related to cell adhesion, EMT, estrogen receptor pathway, metastasis, and the respective target genes. Blue: down-regulated miRNA/gene; red: up-regulated miRNA/gene; gray: gene involved in pathway. Gene-sets were pre-selected from the Molecular Signature Database and multiple Fisher Exact tests were performed as mentioned in methods. (For interpretation of the references to color in this figure legend, the reader is referred to the Web version of this article.)
Paper: MicroRNA expression profiling of endocrine sensitive and resistant breast cancer cell lines. Maitham A. Khajah, et al. Biochem Biophys Rep. 2022 Sep;31:101316. PMC9307586, F12
Pathway figure: MicroRNA expression profiling of endocrine sensitive and resistant breast cancer cell lines
